ssc-miR-183
Sus scrofa, miRTarBase

Content: experimentally tested microRNA to target interactions; genes are those of the organism named

Repressed targets with strong evidence (1):
- TCP1 (t-complex 1): Luciferase reporter assay, RNA-seq, qRT-PCR; PMID 31803223
